Regulon: MetR regulon
Species: Vibrio parahaemolyticus RIMD 2210633
Database: RegPrecise 3
Biological process: Methionine biosynthesis
Effector: Homocysteine
Regulator family: LysR
Regulator locus tag: VP1976
Regulog: MetR - Vibrionales
Regulator type: Transcription factor
Regulation mode: repressor (activator)
Size: 7 genes in 5 operons
Method: comparative genomics reconstruction; positions are relative to the first gene's start codon

Regulated operons:
Operon glyA
  Site: ATGAAAAAACTGCAT at -155 (score 5.1)
  glyA (VP0715): Serine hydroxymethyltransferase (EC 2.1.2.1)
Operon metF
  Site: GTGAGAAAAATTCAT at -126 (score 4.3)
  metF (VP2763): 5,10-methylenetetrahydrofolate reductase (EC 1.5.1.20)
Operon VP1975-metR
  Site: ATTAAAAAAATTCAT at -118 (score 4.8)
  VP1975: hypothetical protein
  metR (VP1976): Homocysteine-responsive transcriptional regulator of methionine metabolism, LysR family
Operon metE
  Site: ATGAATTTTTTTAAT at -149 (score 4.8)
  metE (VP1974): 5-methyltetrahydropteroyltriglutamate--homocysteine methyltransferase (EC 2.1.1.14)
Operon PF08908-metE2
  Site: ATGAATTTCTTTCAT at -234 (score 5.3)
  PF08908 (VP1992): Protein of unknown function DUF1852
  metE2 (VP1991): Methionine synthase II, vitamin-B12 independent (EC 2.1.1.14)
